A compound

Properties
- Sequence: Gly Ala Asp Phe Tyr Ser Trp Gly-NH2
- Type: Peptide
- Organism: Rhyparobia maderae [UP:LCK8_RHYMA]

Name of this compound: Leucokinin VIII
KEGG compound C15929

Cross-references
- PubChem: 47205247
- ChEBI: 80185
- NIKKAJI: J562.390A
